Spatc1 (MGI:MGI:1921531)
Organism: Mus musculus
Type: Gene Ontology causal activity model

Annotated activities:
- Spatc1 has gamma-tubulin binding [direct assay: PMID 15280373]
- Spatc1 has no recorded biological process [no data found: GO_REF:0000015]
- Spatc1 has protein binding; input Cdc20 [physical interaction: PMID 15280373]
Other statements:
- Spatc1 (located in centrosome (part of primary spermatocyte; part of testis)) [direct assay: PMID 15280373]
- Spatc1 (located in centrosome (part of sperm)) [direct assay: PMID 20542897]
- Spatc1 (located in centrosome) [sequence orthology: PMID 20542897]
- Spatc1 (located in cytoplasm (part of spermatid; part of testis)) [direct assay: PMID 15280373]